RHEA:84547: (3E,8Z)-tetradecadienoyl-CoA = (2E,8Z)-tetradecadienoyl-CoA

Left side:
- (3E,8Z)-tetradecadienoyl-CoA [(3E,8Z)-tetradecadienoyl-CoA(4−)]: CHEBI:233830; formula C35H54N7O17P3S, charge -4; SMILES CCCCC/C=C\CCC/C=C/CC(=O)SCCNC(=O)CCNC(=O)[C@H](O)C(C)(C)COP(=O)([O-])OP(=O)([O-])OC[C@H]1O[C@@H](n2cnc3c(N)ncnc32)[C@H](O)[C@@H]1OP(=O)([O-])[O-]
Right side:
- (2E,8Z)-tetradecadienoyl-CoA [(2E,8Z)-tetradecadienoyl-CoA(4−)]: CHEBI:233831; formula C35H54N7O17P3S, charge -4; SMILES CCCCC/C=C\CCCC/C=C/C(=O)SCCNC(=O)CCNC(=O)[C@H](O)C(C)(C)COP(=O)([O-])OP(=O)([O-])OC[C@H]1O[C@@H](n2cnc3c(N)ncnc32)[C@H](O)[C@@H]1OP(=O)([O-])[O-]
Reaction SMILES (left to right): CCCCC/C=C\CCC/C=C/CC(=O)SCCNC(=O)CCNC(=O)[C@H](O)C(C)(C)COP(=O)([O-])OP(=O)([O-])OC[C@H]1O[C@@H](N2C=NC3=C2N=CN=C3N)[C@H](O)[C@@H]1OP(=O)([O-])[O-]>>CCCCC/C=C\CCCC/C=C/C(=O)SCCNC(=O)CCNC(=O)[C@H](O)C(C)(C)COP(=O)([O-])OP(=O)([O-])OC[C@H]1O[C@@H](N2C=NC3=C2N=CN=C3N)[C@H](O)[C@@H]1OP(=O)([O-])[O-]
Status: preliminary, chemically balanced.
Gene Ontology function: GO:0004165 delta(3)-delta(2)-enoyl-CoA isomerase activity
Comment: Inferred from experimental evidence in parent RHEA:45228.
Specific form of: a (3E)-enoyl-CoA = a 4-saturated (2E)-enoyl-CoA (RHEA:45228)

Enzymes curated in Swiss-Prot (3 proteins, 3 organisms):
- Homo sapiens (Human): ECI1, Enoyl-CoA delta isomerase 1, mitochondrial (P42126; physiological direction left-to-right; curator inference; PMID:26474213, PMID:7818490)
- Mus musculus (Mouse): Eci1, Enoyl-CoA delta isomerase 1, mitochondrial (P42125; physiological direction left-to-right; by similarity)
- Rattus norvegicus (Rat): Eci1, Enoyl-CoA delta isomerase 1, mitochondrial (P23965; physiological direction left-to-right; curator inference; PMID:8218206)

Literature: PMID:10760462, PMID:26474213
